Regulon: ChiR regulon
Species: Thermosipho melanesiensis BI429
Database: RegPrecise 3
Biological process: Chitobiose utilization
Effector: Chitobiose
Regulator family: ROK
Regulator locus tag: Tmel_0688
Regulog: ChiR - Thermotogales
Regulator type: Transcription factor
Regulation mode: repressor
Size: 7 genes in 1 operons
Method: comparative genomics reconstruction; positions are relative to the first gene's start codon

Regulated operons:
- chiR-cbsA-chiX-chiY-chiZ-nagB-Tmel_0694. Site: TAGTTGATTGAAGCAATCAACTA at -38 (score 6.9). Genes: chiR (Tmel_0688): Regulator of chitobiose utilization ChiR, ROK family; cbsA (Tmel_0689): Beta-hexosaminidase (EC 3.2.1.52); chiX (Tmel_0690): Predicted chitobiose ABC transport system II, sugar-binding protein; chiY (Tmel_0691): Predicted chitobiose ABC transport system II, permease protein 1; chiZ (Tmel_0692): Predicted chitobiose ABC transport system, permease protein 2; nagB (Tmel_0693): Glucosamine-6-phosphate deaminase [isomerizing], alternative (EC 3.5.99.6); Tmel_0694: N-acetylglucosamine-6-phosphate deacetylase.
